MNXR204844: reaction in the MetaNetX namespace

Reaction: GDP (MNXM1103285) + beta-D-fructose (MNXM1364098) = GDP-L-fucose (MNXM1364175) + alpha-D-galactose 1-phosphate (MNXM1364213)
Not balanced or not checked.

The same reaction in each source database:
- VMH FUT96g: i-antigen + GDP-L-fucose(2-) => h + GDP + V3Fuc-nLc6Cer
- VMH FUT98g: i-antigen + GDP-L-fucose(2-) => h + GDP + III3Fuc-nLc6Cer
- VMH HMR_0896: GDP-L-fucose(2-) + i-antigen => h + GDP + V3Fuc-nLc6Cer
- VMH HMR_0911: GDP-L-fucose(2-) + i-antigen => h + GDP + III3Fuc-nLc6Cer
